Increased, essential element imbalance
Key event 2205, AOP-Wiki

Level of organisation: Molecular
Organ: testis
Downstream events: Increase, Reactive oxygen species
Taxa (evidence): Murinae gen. sp. (high)
Life stages: Adult (high), All life stages
Sex: Male (high), Unspecific

Part of:
- Essential element imbalance leads to reproductive failure via oxidative stress (AOP 521, as molecular initiating event)

How it works:
Essential microminerals involved in the formation of structural and intioxidant enzymes are susceptible to disruption, inhibiting body homeostasis (da Silva et al., 2021; Soetan et al., 2010; Gupta and Gupta 2014). A relationship between between certain essential elements and normal testicular development and spermatogensis has been indicated. (Kowal et al., 2010; Liu et al., 2016; do Carmo Cupertino 2017). Further, essential element imbalance can be associated with gonadal dysfunction, microstructural and functional testis damag,e and reproductive disorders (Soetan et al., 2010, Bindari et al., 2013, do Carmo Cupertino 2017).

How it is measured or detected:
Methods include X-ray emission, secondary ion emission and electron energy loss analysis. Although X-ray microanalysis is the most used method, many biological problems cannot be solved because of its relatively low sensitivity and inability to analyze light elements. New possibilities are offered by Secondary Ion Mass Analysis and Electron Energy Loss Analysis. Analysis by secondary ion emission permits the study of elements at low and even trace element concentration, and even the lightest elements such as hydrogen and beryllium are detected. Electron Energy Loss Analysis makes possible the study of very small volumes, less than 500 A in diameter (Galle et al., 1979).

Taxonomic applicability:
Taxonomic applicability: AOP521 is focused on murine models but element imbalance and micromineral mimicry are not limited to this taxon.
Life stage applicability: AOP521 is focused on the adult life stage but element imbalance and micromineral mimicry are not limited to this life stage.
Sex applicability: AOP521 is focused on the Male sex but element imbalance and micromineral mimicry are not limited to this sex.
In vitro data is used to support these domains.

References:
Bindari, Y. R., Shrestha, S., Shrestha, N., & Gaire, T. N. (2013). Effects of nutrition on reproduction-A review. Advances in Applied Science Research, 4(1), 421-429.
da Silva, J., Goncalves, R. V., de Melo, F. C. S. A., Sarandy, M. M., & da Matta, S. L. P. (2021). Cadmium exposure and testis susceptibility: A systematic review in murine models. Biological Trace Element Research, 199(7), 2663-2676.
do Carmo Cupertino, M., Novaes, R. D., Santos, E. C., Bastos, D. S. S., Dos Santos, D. C. M., Fialho, M. D. C. Q., & da Matta, S. L. P. (2017). Cadmium-induced testicular damage is associated with mineral imbalance, increased antioxidant enzymes activity and protein oxidation in rats. Life sciences, 175, 23-30.
Galle, P., Berry, J. P., & Lefevre, R. (1979). Microanalysis in biology and medicine. A review of results obtained with three microanalytical methods. Scanning Electron Microscopy, (2), 703-710.
Gupta, U. C., & Gupta, S. C. (2014). Sources and deficiency diseases of mineral nutrients in human health and nutrition: a review. Pedosphere, 24(1), 13-38.
Kowal, M., Lenartowicz, M., Pecio, A., Gołas, A., Błaszkiewicz, T., & Styrna, J. (2010). Copper metabolism disorders affect testes structure and gamete quality in male mice. Systems biology in reproductive medicine, 56(6), 431-444.
Liu, J. Y., Yang, X., Sun, X. D., Zhuang, C. C., Xu, F. B., & Li, Y. F. (2016). Suppressive effects of copper sulfate accumulation on the spermatogenesis of rats. Biological trace element research, 174, 356-361.
Soetan, K. O., Olaiya, C. O., & Oyewole, O. E. (2010). The importance of mineral elements for humans, domestic animals and plants: A review. African journal of food science, 4(5), 200-222.